The Gordonia Outer Membrane Porin (GjpA) Family (TC 1.B.89)

Transporter Classification Database family. Class 1: Channels/Pores; subclass 1.B: β-Barrel Porins. Superfamily: Actinobacterial Outer Membrane Porin (A-OMP) Superfamily. 29 transport systems.

1.B.89.1.1  The pore-forming protein, GjpA of 558 aas and up to 9 TMSs in a 1 (N-terminal) + 2 + 2 + 2 + 2 TMS arrangement with a fairly long (~ 120 aas) hydrophilic C-terminal domain. The channel has an average single-channel conductance of 800 pS in 1 M KCl, is moderately anion-selective, and does not show a voltage dependence for voltages between +100 and -100 mV. GjpA may import and export negatively charged molecules across the outer cell envelope (Jiménez-Galisteo et al. 2017).
Example: GjpA of Gordonia jacobaea
Substrates: anion
Protein: WP_049699721 - WP_049699721.1 outer membrane porin GjpA - Gordonia jacobaea - 6 TMS

1.B.89.1.2  Uncharacterized protein with 476 aas and up to 8 predicted TMSs.
Example: UP of Mycolicibacterium smegmatis
Protein: AFP41622.1 - hypothetical protein MSMEI_5178 - Mycolicibacterium smegmatis MC2 155 - 4 TMS

1.B.89.1.3  PE family protein of 503 aas and up to 10 TMSs. The PE family is described under TC# 9.B.96 and is also called the PE-PGRS Family.
Example: PE family protein of Mycobacterium gordonae
Protein: WP_082994159.1 - PE family protein - Mycobacterium gordonae - 2 TMS

1.B.89.1.4  Uncharacterized protein of 482 aas and up to 8 putative TMSs.
Example: UP of Gordonia polyisoprenivorans
Protein: WP_020172471.1 - hypothetical protein - Gordonia polyisoprenivorans - 4 TMS

1.B.89.1.5  Uncharacterized protein of 472 aas and ~ 6 putative TMSs.
Example: UP of Mycolicibacterium porcinum
Protein: WP_131814880.1 - hypothetical protein - Mycolicibacterium porcinum - 1 TMS

1.B.89.1.6  Uncharacterized protein of 462 aas and ~ 8 putative TMSs
Example: UP of Mycobacterium aquaticum
Protein: WP_083165800.1 - hypothetical protein - Mycobacterium aquaticum - 3 TMS

1.B.89.1.7  Uncharacterized protein of 321 aas and ~ 8 TMSs.
Example: UP of Mycobacterium eburneum
Protein: WP_133278435.1 - hypothetical protein - Mycobacterium eburneum - 5 TMS

1.B.89.1.8  Uncharacterized protein of 506 aas and ~ 8 putative TMSs.
Example: UP of Mycolicibacterium aubagnense
Protein: TLH50162 - TLH50162.1 hypothetical protein C1S80_24595 - Mycolicibacterium aubagnense - 5 TMS

1.B.89.1.9  Uncharacterized protein of 766 aas and more than 8 potential TMSs.
Example: UP of Mycolicibacter senuensis
Protein: WP_112686828.1 - hypothetical protein - Mycolicibacter senuensis - 1 TMS

1.B.89.1.10  Uncharacterized protein of 524 aas and ~ 8 putative TMSs. TC BLAST with this protein brings up TC# 9.B.94.1.5 with a score of 0.0066 ( residues 198 - 318 aligning with residues 224 -351 in the protein with TC# 9.B.94.1.5.
Example: UP of Mycobacterium cookii
Protein: BBX44882.1 - hypothetical protein MCOO_08970 - Mycobacterium cookii - 1 TMS

1.B.89.1.11  PE family protein of 556 aas and ~ 8 putative TMSs. In TC BLAST, this protein hits9.B.94.1.2 with an e-value of e-6 with filters, aligning residues 45 - 122 with residues 45 - 118 in 9.B.94.1.2.
Example: PE family protein of Mycobacterium ulcerans
Protein: WP_011739758.1 - PE family protein - Mycobacterium ulcerans - 3 TMS

1.B.89.1.12  PE family protein of 469 aas and ~ 8 putative TMSs. This protein brings up homologues of 1.B.89, 9.B.96 and 1.B.94 (the PE proteins of the latter systems).
Example: PE family protein of Mycobacterium gordonae
Protein: WP_055576196.1 - PE family protein - Mycobacterium gordonae - 4 TMS

1.B.89.1.13  PE family protein of 1018 aas and ~ 8 putative TMSs.
Example: PE family protein of Mycobacterium canettii
Protein: WP_015293093.1 - PE family protein - Mycobacterium canettii - 2 TMS

1.B.89.1.14  PE family protein of 914 aas and up to ~12 TMSs.
Example: PE family protein of Mycobacterium tuberculosis
Protein: WP_057332199.1 - PE family protein - Mycobacterium tuberculosis - 2 TMS

1.B.89.1.15  Uncharacterized protein of 486 aas and ~8 TMSs
Example: UP of Mycolicibacterium flavescens
Protein: WP_131815728.1 - hypothetical protein - Mycolicibacterium flavescens - 1 TMS

1.B.89.1.16  Uncharacterized protein of 521 aas and ~ 8 TMSs.
Example: UP of Mycolicibacterium hodleri
Protein: WP_140695135.1 - hypothetical protein - Mycolicibacterium hodleri - 3 TMS

1.B.89.1.17  Uncharacterized protein of 370 aas and ~ 8 TMSs
Example: UP of Mycolicibacterium porcinum
Protein: WP_069426533.1 - hypothetical protein - Mycolicibacterium porcinum - 1 TMS

1.B.89.1.18  PE family protein of 325 aas and ~8 TMSs
Example: PE protein of Mycobacterium tuberculosis
Protein: AGL23298.1 - PE family protein - Mycobacterium tuberculosis str. Haarlem/NITR202

1.B.89.1.19  Uncharacterized protein of 450 aas and ~8 TMSs.
Example: UP of Mycobacterium grossiae
Protein: WP_070354768.1 - hypothetical protein - Mycobacterium grossiae - 6 TMS

1.B.89.1.20  Uncharacterized protein of 399 aas and ~ 10 TMSs.
Example: UP of Mycobacterium botniense
Protein: WP_163759323.1 - hypothetical protein - Mycobacterium botniense - 2 TMS

1.B.89.1.21  Putative porin protein encoded bya gene adjacent to one encoding a 6 TMS protein, YvaB, that may function in the export of a peptide toxin. The exporter has TC# 9.A.31.1.2.
Example: YvaB of Streptomyces coelicolor
Protein: Q9XA26 - Putative membrane protein - Streptomyces coelicolor (strain ATCC BAA-471 / A3(2) / M145) - 1 TMS

1.B.89.1.22  The PE12 protein of 308 aas with possibly 3 - 5 α-helical TMSs. PE12 can suppress apoptosis and inhibit the proinflammatory cytokine response. PE12 is related to macrophage phagocytosis (Xu et al. 2024).
Example: PE12 of Mycobacterium tuberculosis
Substrates: molecule
Protein: PE12 (L7N693) - PE family protein PE12 - Mycobacterium tuberculosis (strain ATCC 25618 / H37Rv) - 2 TMS

1.B.89.1.23  PE-PGRS family protein of 571 aas and an uncertain number of TMSs.
Example: PE-PGRS protein of Mycobacteria liflandii [Actinobacteria]
Protein: L7VCL1 - PE-PGRS family protein - Mycobacterium liflandii (strain 128FXT)

1.B.89.1.24  PE-PGRS family protein of 403 aa
Example: PE family protein of Mycobacterium liflandii [Actinobacteria]
Protein: L7V457 - PE-PGRS family protein - Mycobacterium liflandii (strain 128FXT)

1.B.89.2.1  Uncharacterized protein of 279 aas and ~6 apparent TMSs asumming an α-helical structure. However, it might have a beta structure as an alternative.
Example: UP of Mycolicibacter heraklionensis
Protein: OBI03470.1 - hypothetical protein A5715_07945 - Mycolicibacter heraklionensis - 1 TMS

1.B.89.2.2  Uncharacterized protein of 21- aas and 2 TMSs.
Example: UP of Mycolicibacter arupensis
Protein: KKB98937.2 - hypothetical protein WR43_12065 - Mycolicibacter arupensis - 2 TMS

1.B.89.2.3  Uncharacterized protein of 233 aas and 4 or more TMSs
Example: UP of Mycobacterium shimoidei
Protein: ODR14496.1 - hypothetical protein BHQ16_06250 - Mycobacterium shimoidei - 3 TMS

1.B.89.2.4  PE-PPE domain-containing protein of 508 aas and ~8 TMSs.
Example: PE-PPE domain protein of Mycolicibacter icosiumassiliensis
Protein: WP_078058874.1 - PE-PPE domain-containing protein - Mycolicibacter icosiumassiliensis - 1 TMS

1.B.89.3.1  
Protein: CCD66059.1